Reaction: Reduced acceptor (MNXM1102419) + (4S)-perillyl alcohol (MNXM731537) = (4S)-limonene (MNXM1372148) + Acceptor (MNXM8975) + H2O (WATER)
Not balanced or not checked.
Compounds:
- Reduced acceptor (MNXM1102419; keggC:C00030)
- (4S)-perillyl alcohol (MNXM731537; chebi:10782), C10H16O, charge 0, SMILES C=C(C)[C@@H]1CC=C(CO)CC1
- (4S)-limonene (MNXM1372148; chebi:15383), C10H16, charge 0, SMILES C=C(C)[C@@H]1CC=C(C)CC1
- Acceptor (MNXM8975; keggC:C00028)
- H2O (WATER; mnx:WATER), H2O, charge 0, SMILES [H]O[H]

The same reaction in each source database:
- KEGG: (S)-Limonene + H2O + Acceptor <=> (-)-Perillyl alcohol + Reduced acceptor

Names: limonene:acceptor oxidoreductase (7-hydroxylating); limonene dehydrogenase
EC numbers: 1.17.99.8 (limonene dehydrogenase)
Source identifiers: KEGG R12591
MetaNetX MNXR192725
